conjugal transfer ATP-binding protein TraC
KEGG ortholog K12063
Symbol: traC

Functional classification:
  KEGG Orthology (KO) > Brite Hierarchies > Protein families: signaling and cellular processes > Secretion system
  Secretion system > Type IV secretion system > Conjugal transfer pilus assembly protein

Cross-references:
  TC: 3.A.7.11.1

References:
  Hamilton HL et al. Neisseria gonorrhoeae secretes chromosomal DNA via a novel type IV secretion system. Mol Microbiol 55:1704-21 (2005) doi:10.1111/j.1365-2958.2005.04521.x
